Subunit: COA6
Organism: Homo sapiens

Complexes listed under this subunit:
COA6 x2 [PDB; PDB:6pce, PDB:6pcf]